MNXR196468: 3-alpha-L-fucosyl-N-acetylglucosaminyl-glycoprotein fucohydrolase

Reaction: alpha-L-fucose (MNXM1364298) + N-acetyl-a-D-glucosaminyl-glycoproteins (MNXM96217) = a 3-alpha-L-fucosyl-N-acetylglucosaminyl-[protein] (MNXM14515) + H2O (WATER)
Not balanced or not checked.
Compounds:
- alpha-L-fucose (MNXM1364298; chebi:42548), C6H12O5, charge 0, SMILES C[C@@H]1O[C@@H](O)[C@@H](O)[C@H](O)[C@@H]1O
- N-acetyl-a-D-glucosaminyl-glycoproteins (MNXM96217; seedM:cpd27611), C8H14NO6*, charge 0, SMILES [*]O[C@H]1O[C@H](CO)[C@@H](O)[C@H](O)[C@H]1NC(C)=O
- a 3-alpha-L-fucosyl-N-acetylglucosaminyl-[protein] (MNXM14515; metacycM:3-Alpha-L-Fucosyl-NAc-Glycoprotein), C17H27N2O11*3, charge 0, SMILES [*]N[C@H](C([*])=O)C([*])O[C@@H]1O[C@H](CO)[C@@H](O)[C@H](O[C@H]2O[C@@H](C)[C@@H](O)[C@@H](O)[C@@H]2O)[C@H]1NC(C)=O
- H2O (WATER; mnx:WATER), H2O, charge 0, SMILES [H]O[H]
EC numbers: 3.2.1.111 (1,3-alpha-L-fucosidase)

The same reaction in each source database:
- ModelSEED rxn17900 (3-alpha-L-fucosyl-N-acetylglucosaminyl-glycoprotein fucohydrolase; 1,3-alpha-L-fucosidase; 3.2.1.111-RXN.c; almond emulsin fucosidase I): H2O + 3-Alpha-L-Fucosyl-NAc-Glycoprotein = L-Fucose + N-acetyl-a-D-glucosaminyl-glycoproteins
- ModelSEED rxn42321: H2O + 3-Alpha-L-Fucosyl-NAc-Glycoprotein = L-Fucose + N-acetyl-a-D-glucosaminyl-glycoproteins
